Curated chemical-gene interactions, Comparative Toxicogenomics Database
Organism: Rattus norvegicus

The compound results in increased expression of mRNA:
- Hr, Pmp22, Sema7a, Shh (PMID 29901742)
- Ifng, Il10, Mmp2 (PMID 24534949)
- Ugt1a1, Ugt1a5, UGT1A7 (PMID 17884940)
- Gap43, Nr3c1 (PMID 15940294)
- Kdr, Vegfa (PMID 25298361)
- Pgf, Prl7d1 (PMID 25499719)
- Apod (PMID 31414343)
- Nos3 (PMID 31463706)

The compound results in increased expression of protein:
- Ifng, Mif, Nos2 (PMID 24534949)
- Kdr, Mcm7, Ptgs2 (PMID 25298361)
- Gpx1, Sod2 (PMID 19914224)
- Igf1r, Sod1 (PMID 17447016)
- Nos1, Nos3 (PMID 31463706)
- Apod (PMID 31414343)

The compound results in decreased expression of mRNA:
- Cat, Gpx1, Gsr, Sod1, Sod2 (PMID 19914224)
- Flt1, Kdr (PMID 25499719)
- Cyp8b1 (PMID 10393316)
- Pcsk2 (PMID 15585599)
- Tnf (PMID 24534949)

The compound results in decreased activity of protein:
- Gpx1, Gsr, Sod1, Sod2 (PMID 19914224)
- Cat (PMID 18723006)
- Dio2 (PMID 17615150)

The compound results in decreased expression of protein:
- Cat, Gsr, Sod1 (PMID 19914224)
- Tshb (PMID 18219302)

The compound results in increased activity of protein:
- Gpx1, Sod1 (PMID 19914224)
- Dio3 (PMID 18420745)

The compound affects the activity of protein:
- Aadat, Kyat1 (PMID 32663543)

The compound affects the localization of protein:
- Mapk1, Mapk3 (PMID 17984113)

The compound affects the expression of mRNA:
- Mif (PMID 24534949)
- Prl3d1 (PMID 25499719)

The compound affects the localization of protein modified form:
- Tp53 (PMID 17984113)

The compound affects the expression of protein:
- Vegfa (PMID 25499719)

Interactions in context:
- the compound inhibits the reaction [Propylthiouracil results in decreased activity of AADAT protein] (PMID 32663543)
- ABCC2 results in decreased abundance of the compound (PMID 19211616)
- the compound inhibits the reaction [Propylthiouracil results in increased expression of AKT1 mRNA] (PMID 37295576)
- the compound inhibits the reaction [Propylthiouracil results in increased expression of and results in increased phosphorylation of AKT1 protein] (PMID 37295576)
- the compound inhibits the reaction [Propylthiouracil results in increased phosphorylation of AKT1 protein] (PMID 35101570)
- the compound affects the reaction [Propylthiouracil affects the expression of AMH mRNA] (PMID 7819453)
- the compound inhibits the reaction [Propylthiouracil results in increased expression of BCL2 protein] (PMID 35101570)
- arotinolol promotes the reaction [the compound results in decreased expression of CAT protein] (PMID 2575990)
- Atenolol promotes the reaction [the compound results in decreased expression of CAT protein] (PMID 2575990)
- [Curcumin co-treated with Vitamin E] inhibits the reaction [the compound results in decreased expression of CAT mRNA] (PMID 19914224)
- Curcumin inhibits the reaction [the compound results in decreased expression of CAT mRNA] (PMID 19914224)
- Curcumin inhibits the reaction [the compound results in decreased expression of CAT protein] (PMID 19914224)
- the compound inhibits the reaction [Propylthiouracil results in decreased activity of CAT protein] (PMID 34047416)
- [Vitamin E co-treated with Curcumin] inhibits the reaction [the compound results in decreased activity of CAT protein] (PMID 19914224)
- Vitamin E inhibits the reaction [the compound results in decreased activity of CAT protein] (PMID 19914224)
- Vitamin E inhibits the reaction [the compound results in decreased expression of CAT protein] (PMID 19914224)
- DIO1 protein affects the metabolism of the compound (PMID 15254343)
- Hydrogen Peroxide promotes the reaction [the compound results in increased activity of DIO3 protein] (PMID 18420745)
- the compound inhibits the reaction [Ethanol results in decreased expression of GAP43 mRNA] (PMID 15940294)
- Ipodate inhibits the reaction [the compound results in increased activity of GPD2 protein] (PMID 6723573)
- Propylthiouracil inhibits the reaction [the compound results in increased activity of GPD2 protein] (PMID 6723573)
- the compound inhibits the reaction [Propylthiouracil results in increased expression of GPT protein] (PMID 34047416)
- [Curcumin co-treated with Vitamin E] inhibits the reaction [the compound results in increased expression of GPX1 protein] (PMID 19914224)
- Curcumin inhibits the reaction [the compound results in decreased expression of GPX1 mRNA] (PMID 19914224)
- Vitamin E inhibits the reaction [the compound results in decreased expression of GPX1 mRNA] (PMID 19914224)
- [Curcumin co-treated with Vitamin E] inhibits the reaction [the compound results in decreased expression of GSR mRNA] (PMID 19914224)
- Curcumin inhibits the reaction [the compound results in decreased expression of GSR mRNA] (PMID 19914224)
- Vitamin E inhibits the reaction [the compound results in decreased expression of GSR mRNA] (PMID 19914224)
- [Propylthiouracil results in increased abundance of the compound] which results in increased expression of HES1 mRNA (PMID 15862623)
- [Propylthiouracil results in increased abundance of the compound] which results in increased expression of HES5 mRNA (PMID 15862623)
- the compound inhibits the reaction [Propylthiouracil results in increased expression of HRAS protein] (PMID 35101570)
- Vitamin E inhibits the reaction [the compound results in increased expression of IGF1R protein] (PMID 17447016)
- the compound inhibits the reaction [Propylthiouracil results in increased expression of IL6 protein] (PMID 34047416)
- [Methamphetamine co-treated with the compound] results in increased expression of ITGAV protein (PMID 35301009)
- the compound inhibits the reaction [Propylthiouracil results in decreased activity of KYAT1 protein] (PMID 32663543)
- tetraiodothyroacetic acid inhibits the reaction [the compound affects the localization of MAPK1 protein] (PMID 17984113)
- tetraiodothyroacetic acid inhibits the reaction [the compound affects the localization of MAPK3 protein] (PMID 17984113)
- the compound inhibits the reaction [Ethanol results in decreased expression of NR3C1 mRNA] (PMID 15940294)
- Ipodate inhibits the reaction [the compound results in increased activity of ODC1 protein] (PMID 6723573)
- Propylthiouracil inhibits the reaction [the compound results in increased activity of ODC1 protein] (PMID 6723573)
- the compound inhibits the reaction [Resveratrol affects the localization of PTGS2 protein] (PMID 17984113)
- Atenolol promotes the reaction [the compound results in decreased expression of SOD1 protein] (PMID 2575990)
- [Curcumin co-treated with Vitamin E] inhibits the reaction [the compound results in decreased expression of SOD1 mRNA] (PMID 19914224)
- [Curcumin co-treated with Vitamin E] inhibits the reaction [the compound results in increased activity of SOD1 protein] (PMID 19914224)
- [Curcumin co-treated with Vitamin E] promotes the reaction [the compound results in decreased activity of SOD1 protein] (PMID 19914224)
- Curcumin inhibits the reaction [the compound results in decreased expression of SOD1 mRNA] (PMID 19914224)
- Curcumin inhibits the reaction [the compound results in increased activity of SOD1 protein] (PMID 19914224)
- Curcumin promotes the reaction [the compound results in decreased activity of SOD1 protein] (PMID 19914224)
- the compound inhibits the reaction [Zinc deficiency results in increased activity of SOD1 protein] (PMID 10381190)
- Vitamin E inhibits the reaction [the compound results in decreased expression of SOD1 mRNA] (PMID 19914224)
- Vitamin E inhibits the reaction [the compound results in decreased expression of SOD1 protein] (PMID 19914224)
- Vitamin E inhibits the reaction [the compound results in increased activity of SOD1 protein] (PMID 19914224)
- Vitamin E inhibits the reaction [the compound results in increased expression of SOD1 protein] (PMID 17447016)
- Vitamin E promotes the reaction [the compound results in decreased activity of SOD1 protein] (PMID 19914224)
- Atenolol inhibits the reaction [the compound results in increased expression of SOD2 protein] (PMID 2575990)
- Curcumin inhibits the reaction [the compound results in decreased activity of SOD2 protein] (PMID 19914224)
- Curcumin promotes the reaction [the compound results in increased expression of SOD2 protein] (PMID 19914224)
- [Vitamin E co-treated with Curcumin] inhibits the reaction [the compound results in decreased expression of SOD2 mRNA] (PMID 19914224)
- Vitamin E inhibits the reaction [the compound results in decreased expression of SOD2 mRNA] (PMID 19914224)
- Vitamin E promotes the reaction [the compound results in increased expression of SOD2 protein] (PMID 19914224)
- [bisphenol A co-treated with Estradiol co-treated with the compound] results in increased expression of THRA mRNA (PMID 27993100)
- [bisphenol A co-treated with the compound] results in increased expression of THRA mRNA (PMID 27993100)
- [bisphenol A co-treated with Estradiol co-treated with the compound] results in increased expression of THRB mRNA (PMID 27993100)
- [bisphenol A co-treated with the compound] results in increased expression of THRB mRNA (PMID 27993100)
- the compound inhibits the reaction [Propylthiouracil results in increased expression of TNF protein] (PMID 34047416)
- tetraiodothyroacetic acid inhibits the reaction [the compound affects the localization of TP53 protein modified form] (PMID 17984113)
- [Propylthiouracil results in decreased activity of TPO protein] which results in decreased chemical synthesis of and results in decreased abundance of the compound (PMID 28973696)
- Clofibrate inhibits the reaction [the compound results in decreased expression of TSHB protein] (PMID 18219302)
- the compound inhibits the reaction [lead acetate results in decreased expression of TSHB protein] (PMID 21871911)
- the compound inhibits the reaction [pexacerfont results in increased expression of TSHB protein] (PMID 33340518)
- the compound inhibits the reaction [Propylthiouracil results in increased expression of TSHB protein] (PMID 34047416)
- 2,2',4,4'-tetrabromodiphenyl ether inhibits the reaction [the compound binds to TTR protein] (PMID 18161906)
- 2,2',4,4'-tetrabromodiphenyl ether metabolite inhibits the reaction [the compound binds to TTR protein] (PMID 18161906)
- the compound promotes the reaction [darglitazone results in increased expression of UCP2 mRNA] (PMID 12588052)
- [Clofibrate co-treated with the compound] results in increased activity of UGT1A9 protein (PMID 18219302)
- the compound inhibits the reaction [Propylthiouracil results in increased expression of VEGFA protein] (PMID 35101570)

Effects on cell and tissue processes:
- the compound inhibits the reaction [pexacerfont results in decreased adult feeding behavior] (PMID 33340518)
- the compound inhibits the reaction [[Propylthiouracil affects cholesterol metabolic process] which results in increased abundance of Cholesterol], in Liver (PMID 34047416)
- decabromobiphenyl ether inhibits the reaction [the compound results in increased dendrite arborization], in Cerebellum, Purkinje Cells, Cells, Cultured (PMID 23235302)
- the compound results in increased dendrite arborization, in Cerebellum, Purkinje Cells, Cells, Cultured (PMID 23235302)
- decabromobiphenyl ether inhibits the reaction [the compound results in increased dendritic cell differentiation], in Cerebellum, Purkinje Cells, Cells, Cultured (PMID 23235302)
- the compound results in increased dendritic cell differentiation, in Cerebellum, Purkinje Cells, Cells, Cultured (PMID 23235302)
- the compound inhibits the reaction [Gentamicins results in decreased glomerular filtration], in Kidney (PMID 1322021)
- the compound results in decreased glutathione biosynthetic process, in Heart (PMID 17447016)
- Vitamin E inhibits the reaction [the compound results in decreased glutathione biosynthetic process], in Heart (PMID 17447016)
- the compound inhibits the reaction [[Propylthiouracil affects glutathione metabolic process] which results in decreased abundance of Glutathione], in Liver (PMID 34047416)
- the compound inhibits the reaction [Propylthiouracil results in decreased glutathione peroxidase activity], in Liver (PMID 34047416)
- the compound results in increased glutathione transferase activity, in Heart (PMID 17447016)
- Vitamin E promotes the reaction [the compound results in increased glutathione transferase activity], in Heart (PMID 17447016)
- the compound inhibits the reaction [Propylthiouracil results in increased inflammatory response], in Liver (PMID 34047416)
- the compound inhibits the reaction [Propylthiouracil results in increased kynurenic acid biosynthetic process], in Frontal Lobe (PMID 32663543)
- the compound inhibits the reaction [Propylthiouracil results in increased kynurenic acid biosynthetic process], in Hippocampus (PMID 32663543)
- the compound inhibits the reaction [Propylthiouracil results in increased kynurenic acid biosynthetic process], in Corpus Striatum (PMID 32663543)
- the compound results in decreased kynurenic acid biosynthetic process, in Brain (PMID 32663543)
- the compound inhibits the reaction [Propylthiouracil results in decreased learning or memory] (PMID 27233481)
- the compound inhibits the reaction [[Propylthiouracil affects lipid catabolic process] which results in increased abundance of Malondialdehyde], in Liver (PMID 34047416)
- the compound results in increased lipid catabolic process, in Myocardium (PMID 17447016)
- Vitamin E inhibits the reaction [the compound results in increased lipid catabolic process], in Myocardium (PMID 17447016)
- Atenolol inhibits the reaction [the compound results in increased lipid oxidation], in Heart (PMID 2575990)
- the compound results in increased lipid oxidation, in Heart (PMID 2575990)
- the compound inhibits the reaction [Methamphetamine results in decreased long-term memory], in Hippocampus (PMID 35301009)
- the compound inhibits the reaction [pentabromodiphenyl ether results in decreased memory] (PMID 27233481)
- the compound inhibits the reaction [Propylthiouracil results in increased necrotic cell death], in Liver (PMID 34047416)
- [ammonium perchlorate affects negative regulation of thyroid hormone generation] which results in decreased abundance of the compound, in Brain, Serum (PMID 38145495)
- [bisphenol A results in increased negative regulation of thyroid hormone generation] which results in decreased secretion of the compound, in Serum (PMID 29305326)
- [decabromobiphenyl ether results in increased negative regulation of thyroid hormone generation] which results in decreased secretion of the compound, in Thyroid Gland (PMID 30844666)
- [Diethylhexyl Phthalate results in increased negative regulation of thyroid hormone generation] which results in decreased secretion of the compound, in Serum (PMID 36005737)
- [Glyphosate results in increased negative regulation of thyroid hormone generation] which results in decreased secretion of the compound, in Thyroid Gland (PMID 32145347)
- [[Iodine deficiency co-treated with sodium perchlorate] results in increased negative regulation of thyroid hormone generation] which results in decreased secretion of the compound, in Blood (PMID 30090431)
- lead acetate promotes the reaction [[Zinc Oxide results in increased negative regulation of thyroid hormone generation] which results in decreased secretion of the compound], in Thyroid Gland (PMID 34553816)
- [lead acetate results in increased negative regulation of thyroid hormone generation] which results in decreased secretion of the compound, in Serum (PMID 34553816)
- [oxyfluorofen results in increased negative regulation of thyroid hormone generation] which results in decreased abundance of the compound, in Serum (PMID 39495161)
- [PCB 180 results in increased negative regulation of thyroid hormone generation] which results in decreased secretion of the compound, in Serum (PMID 33992733)
- [perchlorate results in increased negative regulation of thyroid hormone generation] which results in decreased abundance of the compound, in Serum (PMID 35385113)
- [Propylthiouracil results in increased negative regulation of thyroid hormone generation] which results in decreased abundance of the compound, in Serum (PMID 27216871, 38070162)
- Sodium Fluoride inhibits the reaction [[Triclosan results in increased negative regulation of thyroid hormone generation] which results in decreased secretion of the compound], in Serum (PMID 29323457)
- [sodium perchlorate results in increased negative regulation of thyroid hormone generation] which results in decreased secretion of the compound, in Serum (PMID 29139221)
- Testosterone Propionate promotes the reaction [[Triclosan results in increased negative regulation of thyroid hormone generation] which results in decreased secretion of the compound], in Serum (PMID 29501854)
- the compound inhibits the reaction [Propylthiouracil results in increased negative regulation of thyroid hormone generation], in Serum (PMID 35101570)
- [Triclosan results in increased negative regulation of thyroid hormone generation] which results in decreased secretion of the compound, in Serum (PMID 29323457, 29501854)
- [triphenyl phosphate results in increased negative regulation of thyroid hormone generation] which results in decreased abundance of the compound, in Serum (PMID 30589522)
- Zinc Oxide promotes the reaction [[lead acetate results in increased negative regulation of thyroid hormone generation] which results in decreased secretion of the compound], in Serum (PMID 34553816)
- [Zinc Oxide results in increased negative regulation of thyroid hormone generation] which results in decreased secretion of the compound, in Thyroid Gland (PMID 34553816)
- the compound results in increased positive regulation of cellular response to oxidative stress, in Hippocampus (PMID 31414343)
- the compound results in increased positive regulation of DNA-binding transcription factor activity, in Pituitary Gland, Cell Line, Tumor (PMID 31566444)
- [2,2',4,4'-tetrabromodiphenyl ether results in increased positive regulation of thyroid hormone generation] which results in increased abundance of the compound, in Blood (PMID 30029115)
- [Sulfasalazine results in decreased positive regulation of thyroid hormone generation] which results in decreased secretion of the compound, in Serum (PMID 12587019)
- [tetrabromobisphenol A results in decreased positive regulation of thyroid hormone generation] which results in decreased abundance of the compound, in Serum (PMID 26988606)
- [the compound results in increased positive regulation of thyroid hormone generation] which results in increased abundance of Triiodothyronine, in Serum (PMID 31414343)
- the compound inhibits the reaction [Propylthiouracil results in increased positive regulation of thyroid-stimulating hormone secretion], in Serum (PMID 35101570)
- the compound inhibits the reaction [Aroclor 1016 results in decreased preantral ovarian follicle growth], in Ovarian Follicle (PMID 14555195)
- [2-chloro-N-(4-chlorobiphenyl-2-yl)nicotinamide results in increased protein glucuronidation] which results in increased glucuronidation of the compound, in Hepatocytes, Cells, Cultured (PMID 36549901)
- [beta-Naphthoflavone results in increased protein glucuronidation] which results in increased glucuronidation of the compound, in Hepatocytes, Cells, Cultured (PMID 36549901)
- [Phenobarbital results in increased protein glucuronidation] which results in increased glucuronidation of the compound, in Hepatocytes, Cells, Cultured (PMID 36549901)
- [Pregnenolone Carbonitrile results in increased protein glucuronidation] which results in increased glucuronidation of the compound, in Hepatocytes, Cells, Cultured (PMID 36549901)
- the compound results in increased regulation of blood pressure, in Cardiovascular System (PMID 9225731)
- [ammonium 2,3,3,3-tetrafluoro-2-(heptafluoropropoxy)-propanoate affects regulation of thyroid hormone generation] which affects the abundance of the compound, in Serum (PMID 33126064)
- [Propylthiouracil affects regulation of thyroid hormone generation] which results in decreased abundance of the compound, in Serum (PMID 30085217)
- [Propylthiouracil affects regulation of thyroid hormone generation] which results in decreased abundance of the compound, in Brain (PMID 30085217)
- [[tribromodiphenyl ether 28 co-treated with 2,2',4,4'-tetrabromodiphenyl ether co-treated with 2,2',4,4',5-brominated diphenyl ether co-treated with pentabrominated diphenyl ether 100 co-treated with hexabrominated diphenyl ether 153 co-treated with hexabromodiphenyl ether 154 co-treated with decabromobiphenyl ether] affects regulation of thyroid hormone generation] which results in decreased abundance of the compound, in Placenta (PMID 39626304)
- the compound inhibits the reaction [pexacerfont affects skeletal system development], in Fetus, Spine (PMID 33340518)
- the compound inhibits the reaction [pexacerfont affects skeletal system development], in Fetus, Skeleton (PMID 33340518)
- the compound inhibits the reaction [Propylthiouracil results in decreased superoxide dismutase activity], in Liver (PMID 34047416)
- the compound results in increased superoxide dismutase activity, in Heart (PMID 17447016)
- Vitamin E inhibits the reaction [the compound results in increased superoxide dismutase activity], in Heart (PMID 17447016)
- [2,3',4,4',5-pentachlorobiphenyl affects thyroid hormone generation] which results in decreased abundance of the compound, in Serum (PMID 36450500)
- [ammonium 2,3,3,3-tetrafluoro-2-(heptafluoropropoxy)-propanoate results in decreased thyroid hormone generation] which results in decreased abundance of the compound, in Serum (PMID 30920876)
- [bisphenol A results in decreased thyroid hormone generation] which results in decreased abundance of the compound, in Serum (PMID 30761779)
- [perfluorohexanesulfonic acid affects thyroid hormone generation] which results in decreased abundance of the compound, in Serum (PMID 34460931)
- [Propylthiouracil affects thyroid hormone generation] which results in decreased abundance of the compound, in Serum (PMID 27902923)
- the compound inhibits the reaction [pentabromodiphenyl ether results in decreased thyroid hormone generation], in Serum (PMID 27233481)
- the compound inhibits the reaction [Propylthiouracil results in decreased thyroid hormone generation], in Serum (PMID 27233481)
- [Triclosan affects thyroid hormone generation] which results in decreased abundance of the compound, in Serum (PMID 34460931)
- [2,2',4,4'-tetrabromodiphenyl ether affects thyroid hormone metabolic process] which results in decreased abundance of the compound, in Serum (PMID 32679240)
- [2,2',4,4'-tetrabromodiphenyl ether affects thyroid hormone metabolic process] which results in decreased abundance of the compound, in Plasma (PMID 31826744)
- [Amiodarone affects thyroid hormone metabolic process] which results in decreased abundance of the compound, in Plasma (PMID 27197836)
- [[Amiodarone co-treated with polyene phosphatidylcholine] affects thyroid hormone metabolic process] which results in decreased abundance of the compound, in Plasma (PMID 27197836)
- [Amitrole affects thyroid hormone metabolic process] which results in decreased abundance of the compound, in Serum (PMID 34757178)
- [Arsenic Trioxide affects thyroid hormone metabolic process] which results in decreased abundance of the compound, in Serum (PMID 31258454)
- [bisphenol A affects thyroid hormone metabolic process] which results in decreased abundance of the compound, in Serum (PMID 37915476)
- [butylparaben affects thyroid hormone metabolic process] which results in decreased abundance of the compound, in Serum (PMID 32798586)
- [[Cadmium Chloride results in increased abundance of Cadmium] which affects thyroid hormone metabolic process] which results in increased abundance of the compound, in Thyroid Gland (PMID 38712533)
- [[Cadmium co-treated with Lead co-treated with Arsenic co-treated with Mercury co-treated with Chromium co-treated with Nickel] affects thyroid hormone metabolic process] which affects the abundance of the compound, in Serum (PMID 38797200)
- [carbendazim affects thyroid hormone metabolic process] which results in decreased abundance of the compound, in Serum (PMID 33965443)
- [Chlorodiphenyl (54% Chlorine) affects thyroid hormone metabolic process] which results in decreased abundance of the compound, in Serum (PMID 33592256)
- [Cyclophosphamide affects thyroid hormone metabolic process] which results in decreased abundance of the compound, in Serum (PMID 34748891)
- [Dexamethasone affects thyroid hormone metabolic process] which results in increased secretion of the compound, in Hepatocytes, Cells, Cultured (PMID 39909212)
- [Diethylhexyl Phthalate affects thyroid hormone metabolic process] which affects the abundance of the compound, in Serum (PMID 28054989)
- [Diethylhexyl Phthalate affects thyroid hormone metabolic process] which results in decreased abundance of the compound, in Serum (PMID 28065941)
- [Dronedarone affects thyroid hormone metabolic process] which results in decreased abundance of the compound, in Plasma (PMID 27197836)
- [[Dronedarone co-treated with polyene phosphatidylcholine] affects thyroid hormone metabolic process] which results in decreased abundance of the compound, in Plasma (PMID 27197836)
- [Estradiol affects thyroid hormone metabolic process] which results in decreased abundance of the compound, in Serum (PMID 32798586, 34464681)
- haizao yuhu inhibits the reaction [[Propylthiouracil affects thyroid hormone metabolic process] which results in decreased abundance of the compound], in Serum (PMID 37295576)
- [Lead affects thyroid hormone metabolic process] which results in increased abundance of the compound, in Serum (PMID 33223335)
- Lycopene inhibits the reaction [[Chlorodiphenyl (54% Chlorine) affects thyroid hormone metabolic process] which results in decreased abundance of the compound], in Serum (PMID 33592256)
- [Methimazole affects thyroid hormone metabolic process] which results in decreased abundance of the compound, in Serum (PMID 20036711, 34757178)
- [nonylphenol affects thyroid hormone metabolic process] which results in decreased abundance of the compound, in Serum (PMID 34464681)
- [pentabromodiphenyl ether affects thyroid hormone metabolic process] which results in decreased abundance of the compound, in Plasma (PMID 31826744)
- [pentabromodiphenyl ether affects thyroid hormone metabolic process] which results in decreased abundance of the compound, in Serum (PMID 25060363)
- [pentabromodiphenyl ether affects thyroid hormone metabolic process] which results in decreased abundance of the compound, in Heart (PMID 25060363)
- [pexacerfont affects thyroid hormone metabolic process] which results in decreased abundance of the compound, in Serum (PMID 33340518)
- [Phenobarbital affects thyroid hormone metabolic process] which results in increased secretion of the compound, in Hepatocytes, Cells, Cultured (PMID 39909212)
- [Phenytoin affects thyroid hormone metabolic process] which results in decreased abundance of the compound, in Serum (PMID 39441382)
- [Propylthiouracil affects thyroid hormone metabolic process] which results in decreased abundance of the compound, in Serum (PMID 25060363, 29896988, 34047416)
- [Propylthiouracil affects thyroid hormone metabolic process] which results in decreased abundance of the compound, in Liver (PMID 25060363)
- Quercetin inhibits the reaction [[Cyclophosphamide affects thyroid hormone metabolic process] which results in decreased abundance of the compound], in Serum (PMID 34748891)
- [syringic acid affects thyroid hormone metabolic process] which results in increased abundance of the compound, in Serum (PMID 34047416)
- syringic acid inhibits the reaction [[Propylthiouracil affects thyroid hormone metabolic process] which results in decreased abundance of the compound], in Serum (PMID 34047416)
- the compound inhibits the reaction [[pexacerfont affects thyroid hormone metabolic process] which results in decreased abundance of the compound], in Serum (PMID 33340518)
- the compound inhibits the reaction [[Propylthiouracil affects thyroid hormone metabolic process] which results in decreased abundance of the compound], in Serum (PMID 34047416, 37295576)
- the compound inhibits the reaction [[Propylthiouracil affects thyroid hormone metabolic process] which results in decreased abundance of Triiodothyronine], in Serum (PMID 34047416, 37295576)
- [[Zinc co-treated with Copper co-treated with Manganese co-treated with Potassium Dichromate co-treated with Nickel co-treated with Cadmium co-treated with Lead co-treated with Mercury] affects thyroid hormone metabolic process] which results in increased abundance of the compound, in Serum (PMID 30090589)
- [1,2-dibromo-4-(1,2-dibromoethyl)cyclohexane affects thyroid hormone transport] which results in decreased secretion of the compound, in Blood (PMID 27932249)
- [Diethylhexyl Phthalate affects thyroid hormone transport] which results in increased secretion of the compound, in Serum (PMID 33309551)
- the compound inhibits the reaction [[Propylthiouracil affects triglyceride metabolic process] which results in increased abundance of Arsenic Trioxide], in Liver (PMID 34047416)
- the compound inhibits the reaction [pexacerfont affects vasculature development], in Fetus, Arteries, Branchial Region (PMID 33340518)

Compound: Thyroxine (MeSH D013974)
